dehydro(indole-3-yl)acetonitrile (cpd32291) in ModelSEED biochemistry

formula C10H6N2, charge 0, mass 154.171; SMILES N#C/C=C1\C=Nc2ccccc21; InChIKey POAVPLAOCHOOPK-VMPITWQZSA-N

Synonyms: dehydro-IAN

MetaCyc CPD-21440

Formed in:
- H+ + 3-Indoleacetonitrile + Flavin <=> Reduced flavin + dehydro(indole-3-yl)acetonitrile (rxn42752)
- O2 + 3-Indoleacetaldoxime + Reduced flavin <=> 3 H2O + H+ + Flavin + dehydro(indole-3-yl)acetonitrile (rxn45090, EC 1.14.14.M36)
Consumed in:
- H2O + dehydro(indole-3-yl)acetonitrile => 2-hydroxy-2-(1H-indol-3-yl)acetonitrile (rxn42049)
- GSH + dehydro(indole-3-yl)acetonitrile => 2-amino-4-({1-[(carboxymethyl)carbamoyl]-2-{[cyano(1H-indol-3-yl)methyl]sulfanyl}ethyl}carbamoyl)butanoic acid (rxn47198)